Organism: Homo sapiens
Type: transporter
Location: Cell membrane; Multi-pass membrane protein
General function: Involved in transmembrane transport
Specific function: Proton-linked monocarboxylate transporter. Catalyzes the rapid transport across the plasma membrane of many monocarboxylates such as lactate, pyruvate, branched-chain oxo acids derived from leucine, valine and isoleucine, and the ketone bodies acetoacetate, beta-hydroxybutyrate and acetate
Domains: MFS_1 (PF07690)

## Associated metabolites
Butyric acid (PMID 17786924); Pyruvic acid (PMID 17583564, 16110503, 17606506, 16213084, 16326938, 9374487, 9639576, 9786900); L-Glutamic acid (PMID 10579682); 4-ene-Valproic acid (PMID 10579682); Foscarnet (PMID 10579682); Methotrexate (PMID 10579682); Nicotinic acid (PMID 10579682); Nateglinide (PMID 12237260); Salicylic acid (PMID 10579682); Probenecid (PMID 10417314); 4-Hydroxybutyric acid (PMID 9786900); D-Lactic acid (PMID 9786900, 10579682, 8526936); Acetic acid (PMID 10579682); alpha-Ketoisovaleric acid (PMID 9639576); Taurocholic acid (PMID 10579682); Niflumic Acid (PMID 10417314)

## Pathways
Glutaminolysis and Cancer (SMP02298); Warburg Effect (SMP00654)

## Gene Ontology
Component: membrane part; cell part; intrinsic to membrane; integral to membrane
Function: secondary active monocarboxylate transmembrane transporter activity; monocarboxylic acid transmembrane transporter activity; carboxylic acid transmembrane transporter activity; organic acid transmembrane transporter activity; substrate-specific transmembrane transporter activity; transmembrane transporter activity; transporter activity
Process: establishment of localization; transport; transmembrane transport; organic anion transport; ion transport; anion transport

## References
PMID 15489334, PMID 18669648, PMID 18691976, PMID 19369195, PMID 17081983, PMID 19413330, PMID 17974005, PMID 19007248, PMID 7835905, PMID 10590411, PMID 17701893

Protein: Monocarboxylate transporter 1 (gene SLC16A1, UniProt P53985, HMDBP01111, locus 1p12); also called MCT 1, Solute carrier family 16 member 1